One subsystem of OptFlux repository model iCyj826, a genome-scale metabolic model of an organism that the file does not name: 7 reactions and 6 genes.
The model file names no subsystems; reactions are grouped by the subsystem or pathway that their identifiers have in BiGG, VMH, KEGG or MetaCyc, so a group may be only a fragment of its pathway.

1. 3,4-Dihydroxyphenylethyleneglycol:NAD+ oxidoreductase, EC 1.1.1.1
   NAD + 3,4-Dihydroxyphenylethyleneglycol <-> NADH + H+ + 3,4-Dihydroxymandelaldehyde  (cytosol)
   Genes: (Cyan7822_1604) and (Cyan7822_3475)

2. Homogentisate:oxygen 1,2-oxidoreductase (decyclizing), EC 1.13.11.5
   O2 + Homogentisate -> H+ + 4-Maleylacetoacetate  (cytosol)
   Genes: Cyan7822_0570

3. 4-Maleylacetoacetate cis-trans-isomerase, EC 5.2.1.2
   4-Maleylacetoacetate <-> Fumarylacetoacetate  (cytosol)
   Genes: Cyan7822_3921

4. 4-Fumarylacetoacetate fumarylhydrola, EC 3.7.1.2
   H2O + Fumarylacetoacetate -> H+ + Fumarate + Acetoacetate  (cytosol)
   Genes: Cyan7822_0573

5. 3-Maleylpyruvate cis-trans-isomerase, EC 5.2.1.2
   Maleylpyruvate <-> 3-Fumarylpyruvate  (cytosol)
   Genes: Cyan7822_3921

6. 3-Hydroxyphenylacetate,NADH:oxygen oxidoreductase (3-hydroxylating), EC 1.14.13.3
   O2 + NADH + H+ + 3-Hydroxyphenylacetate -> H2O + NAD + Homoprotocatechuate  (cytosol)
   Genes: Cyan7822_6021

7. 4-hydroxyphenylacetate,NADH:oxygen oxidoreductase (3-hydroxylating), EC 1.14.13.3
   O2 + NADH + H+ + 4-Hydroxyphenylacetate -> H2O + NAD + Homoprotocatechuate  (cytosol)
   Genes: Cyan7822_6021

Subsystem: Tyrosine metabolism